GOSR2
Organism: Homo sapiens
Identifier: O14653
Protein name: Golgi SNAP receptor complex member 2

Regulation collected from pathway and interaction resources:
Binding partners, no direction known: BET1 [HINT, HuRI, IntAct; PMID 29568061, 33961781, 35271311, 32296183]; KASH5 [HuRI, IntAct; PMID 25416956, 32296183]; NAPA [HINT, HPRD, SPIKE; PMID 30833792, 35271311, 9349823, 16189514]; STX4 [HuRI, IntAct; PMID 25416956, 32296183]; STX5 [HINT, HPRD, HuRI, IntAct, Lit-BM-17, SPIKE; PMID 11035026, 35271311, 9094723, 9647643, 32296183, 11927603, 16189514]; STX6 [HINT, IntAct; PMID 33961781, 25416956]

Intercellular roles and location: intracellular, transmembrane, transmembrane predicted